TGFBR1 (transforming growth factor, beta receptor 1)
Signalling relations curated in SPIKE. Organism: Homo sapiens.

- Member of: TGFbR (complex); TGFbR (family)
- Upstream: MIRLET7C inhibits (-) TGFBR1. Luciferase activity assay [Tzur 2009, PMID 19841744]
- Upstream: SMURF1 inhibits (-) TGFBR1 by ubiquitination [Ebisawa 2001, PMID 11278251]
- Upstream: TGFBR2 activates (+) TGFBR1 by phosphorylation [Chen 1995, PMID 7878020]
- Upstream: UCHL5 activates (+) TGFBR1 by deubiqitination [Wicks 2006, PMID 17052192]
- Downstream: TGFBR1 activates (+) SHC1 by phosphorylation [Lee 2007, PMID 17673906]
- Downstream: TGFBR1 activates (+) ENG by phosphorylation [Guerrero-Esteo 2002, PMID 12015308]
- Downstream: TGFBR1 activates (+) PPP2R2A by phosphorylation [Griswold-Prenner 1998, PMID 9774674]
- Downstream: TGFBR1 activates (+) FNTA by phosphorylation [Kawabata 1995, PMID 8530343]
- Downstream: TGFBR1 activates (+) SMAD3 by phosphorylation [Conery 2004, PMID 15104092]
- Downstream: TGFBR1 activates (+) SMAD2 by phosphorylation [Rao 2005, PMID 16024789] [Paling 2002, PMID 12220225] [McDermott 2002, PMID 11744690] [Kollewe, C 2004, PMID 14625308] [Stein 1997, PMID 9235954] [Sano 1999, PMID 10085140] [Souchelnytskyi 1997, PMID 9346966] [Conery 2004, PMID 15104092]
- Interacts with: SNX6 [PMID 11279102]; CAV1 [PMID 11102446]; FNTA [PMID 8530343]; TRAP1 [PMID 9545258]; SMAD3 [PMID 9311995]; TGFB2 [PMID 7608141]; PIK3R1 [PMID 9435577]; FKBP1A (Y2H) [PMID 17145710]; PPP2R2A [PMID 9774674]; SMAD6 [PMID 9335505]; STRAP [PMID 9856985, 17314099]; NEK9 (IP) [PMID 15761153]; HPCAL1 (IP) [PMID 16713569]; TGFBR2 [PMID 10716993]; DAB2 (IP) [PMID 11387212, 16713569]; ZFYVE9 [PMID 9865696]; VPS39 [PMID 12941698]; ENG [PMID 12015308]; SMAD2 [PMID 9346966, 18511908]; SMAD7 [PMID 9215638]; SHC1 [PMID 17673906]; PARD6A [PMID 15761148]; TGFB1 [PMID 7852346]